Organism: Canis lupus familiaris
Source: CORUM 5.0

Subunits:
1. CRB3
2. PALS1
3. PARD3
4. PARD6A
5. PATJ
6. PRKCI
7. YWHAZ

Complex: PALS1-PATJ-CRB3-PAR3-PAR6-aPKC-14-3-3 zeta complex